Biosynthesis of Amycolimiditide in Amycolatopsis cihanbeyliensis DSM 45679

Organism: Amycolatopsis cihanbeyliensis DSM 45679 (NCBI taxon 1128664)
Biosynthetic class: ribosomal, RiPP (RiPP type Graspetide; Core peptide listed is that of the characterized amycolimiditide (tryptic digest). Leader peptide cleavage site and the "actual" core peptide are unknown.; precursor peptide amdA, core HTDGQTNTVTDGGDGRYTNKDSDTDHRED)
Locus: VFML01000001.1, positions 2751141-2753640. Evidence linking the locus to the compound: Heterologous expression [doi:10.1021/jacs.2c09004]; Enzymatic assays [doi:10.1021/jacs.2c09004]
Annotation: completeness complete, quality medium, entry pending.

Compounds
Amycolimiditide: class Depsipeptide; moieties 4 macrolactones and 1 aspartimide; structure evidence: NMR [doi:10.1021/jacs.2c09004]; Mass spectrometry [doi:10.1021/jacs.2c09004]

Genes, in cluster order
amdM (FB471_2426, TQJ02688.1; 394 aa, - strand): O-methyltransferase. predicted role: biosynthetic, additional; domains PCMT
amdB (FB471_2427, TQJ02689.1; 323 aa, - strand): ATP-grasp enzyme
amdA (FB471_2428, TQJ02690.1; 114 aa, - strand): Amycolimiditide precursor peptide

References: doi:10.1021/jacs.2c09004